Subunit: PSMD4
Organism: Homo sapiens

Complexes listed under this subunit:
1. PSMD4, UBE3A [PDB; PDB:6u19]
2. RAD23A, PSMD4 [PDB; PDB:1p9d]
3. RAD23B, PSMD4 [PDB; PDB:1uel]
4. PSMD4, UBQLN2 x2 [PDB; PDB:6mun]